MNXR163245: Metabolism (Formation/Degradation) of ValLeuPhe

Reaction: L-leucine + L-valine + L-phenylalanine = Valyl-Leucyl-Phenylalanine + 2 H2O
Mass and charge balanced.

The same reaction in each source database:
- BiGG VALLEUPHEr (Metabolism (Formation/Degradation) of ValLeuPhe): L-Leucine + L-Phenylalanine + L-Valine = 2 H2O H2O + Valyl-Leucyl-Phenylalanine
- VMH VALLEUPHEr: 2 Water + Valyl-Leucyl-Phenylalanine => L-leucine + L-phenylalanine + L-valine
